Silicon Dioxide (part 1 of 5)
Mus musculus, Comparative Toxicogenomics Database, MeSH D012822

Silicon Dioxide results in increased expression of mRNA:
- Acap1, Acp5, Acsbg1, Adap1, Adgrg5, Agap2, Aif1, Alpk2, Alpl, Ankle1, Ankrd34b, Apol7e, Arhgap9, Arhgdib, Arsi, Art2b, Asf1b, Aspm, Asprv1, Atp8b4, Aurka, Aurkb, Awat1, B4galnt4, Baiap3, Batf, Bcl11b, Bcl2a1d, Bin2, Brca1, Brip1, Bub1, Bub1b, C1qa, C1qb, C1qc, Cacng8, Camk4, Ccdc88b, Ccl12, Ccl17, Ccl8, Ccna2, Ccnb1, Ccnb2, Ccne1, Ccnf, Ccr2, Ccr5, Cd160, Cd2, Cd226, Cd247, Cd27, Cd28, Cd3d, Cd3e, Cd3g, Cd4, Cd40lg, Cd48, Cd5, Cd53, Cd6, Cd68, Cd80, Cd8a, Cd8b1, Cd96, Cdc25c, Cdc45, Cdc6, Cdca2, Cdca3, Cdca5, Cdca8, Cdh17, Cdhr1, Cdk1, Cdkn3, Cenpa, Cenpe, Cenpf, Cenph, Cenpk, Cenps, Cenpw, Cep55, Chaf1b, Chl1, Cilp, Cip2a, Ckap2, Ckap2l, Cks2, Clca1, Cldn2, Clec4n, Clmp, Clspn, Cotl1, Cpxm1, Crmp1, Crtam, Csf2rb2, Csmd1, Cst7, Cstdc4, Ctla4, Ctsw, Cx3cr1, Cxcl3, Cxcr1, Cxcr3, Cxcr6, Cyth4, Dclk1, Dcstamp, Def6, Depdc1a, Depdc1b, Derl3, Dlgap5, Dnajc15, Dnase1l3, Dock2, Dok2, Dtl, Dtx1, E2f7, E2f8, Ear6, Ect2, Eme1, Eomes, Epsti1, Ercc6l, Esco2, Espl1, F2rl3, Calhm6, Pimreg, Fam78a, Fasl, Fbxo5, Fcamr, Fcho1, Ffar2, Fga, Fgf13 (PMID 29341224)
- Fgf23, Fgg, Fignl1, Fndc9, Foxm1, Fscn1, Fyb1, Gad1-ps, Gadd45g, Garin3, Gas2l3, Gbp10, Gdf11, Gen1, Gfi1, Ggt1, Gimap3, Gimap7, Glipr1, Glipr2, Gna15, Gpr171, Gpr55, Gpr68, Gpr84, Gramd2b, Grap2, Haspin, Gtse1, Gzma, Gzmb, Gzmk, Gzmm, H2ax, H2-M2, H2-Q10, H2-Q7, H2-T11-ps, Hcst, Heatr9, Hells, Hmgb2, Hmmr, Hrob, Hsd11b2, Icos, Ifi204, Ifi205, Ifi206, Ifi214, Ifi27l2a, Ifitm1, Ifng, Igf1, Igha, Ighg1, Ighg2b, Ighg2c, Ighg3, Ighv10-1, Ighv10-3, Ighv1-11, Ighv1-12, Ighv11-2, Ighv1-18, Ighv1-19, Ighv1-20, Ighv1-22, Ighv1-26, Ighv1-36, Ighv1-39, Ighv1-4, Ighv1-42, Ighv14-2, Ighv14-3, Ighv14-4, Ighv1-5, Ighv15-2, Ighv1-53, Ighv1-55, Ighv1-58, Ighv1-59, Ighv1-62-2, Ighv1-63, Ighv1-64, Ighv1-69, Ighv1-72, Ighv1-74, Ighv1-75, Ighv1-76, Ighv1-77, Ighv1-78, Ighv1-80, Ighv1-81, Ighv1-82, Ighv1-84, Ighv1-85, Ighv1-9, Ighv2-2, Ighv2-3, Ighv2-6, Ighv2-9-1, Ighv3-1, Ighv3-6, Ighv3-8, Ighv4-1, Ighv5-12, Ighv5-16, Ighv5-17, Ighv5-6, Ighv5-9, Ighv5-9-1, Ighv6-3, Ighv8-12, Ighv8-8, Ighv9-1, Ighv9-2, Ighv9-3, Igkc, Igkv10-94, Igkv10-96, Igkv1-110, Igkv1-117, Igkv12-41, Igkv12-44, Igkv12-46, Igkv12-98, Igkv13-85, Igkv14-111, Igkv14-126, Igkv14-130, Igkv15-103, Igkv16-104, Igkv17-121, Igkv17-127, Igkv18-36, Igkv1-88, Igkv1-99, Igkv19-93, Igkv2-109, Igkv3-1, Igkv3-10, Igkv3-12, Igkv3-2, Igkv3-4, Igkv3-5, Igkv3-7, Igkv4-57, Igkv4-57-1, Igkv4-59 (PMID 29341224)
- Igkv4-61, Igkv4-68, Igkv4-72, Igkv4-74, Igkv4-80, Igkv4-91, Igkv5-39, Igkv5-43, Igkv6-14, Igkv6-15, Igkv6-17, Igkv6-20, Igkv6-25, Igkv7-33, Igkv8-21, Igkv8-24, Igkv8-27, Igkv8-28, Igkv8-30, Igkv8-34, Igkv9-120, Iglc1, Iglv1, Iigp1, Ikzf1, Il12b, Il12rb1, Il12rb2, Il18rap, Il27ra, Il2ra, Il2rb, Incenp, Inhba, Insl6, Ipcef1, Irf7, Itga4, Itgal, Itgam, Itgb2, Itgb7, Itih1, Itih4, Itk, Itln1, Jakmip1, Jchain, Kcnab2, Kcnn4, Kif11, Kif14, Kif15, Kif18b, Kif20a, Kif20b, Kif22, Kif23, Kif2c, Kif4, Kifc1, Klra3, Klrc1, Klrc2, Klrd1, Klrg1, Klrk1, Knl1, Knstrn, Kntc1, Kremen2, Lag3, Lama1, Lancl3, Lat, Lax1, Lck, Lcn4, Lcp2, Lemd1, Lgals1, Lgi2, Lipn, Lmnb1, Lpxn, Ly6a2, Ly6c2, Ly6i, Ly9, Mab21l3, Mad2l1, Malt1, Marco, Mcm10, Mcm5, Mefv, Melk, Mis18bp1, Mki67, Mmp13, Ifi211, Mreg, Ms4a4b, Ms4a6b, Ms4a7, Msc, Msr1, Mt3, Mtfr2, Mx1, Mxd3, Mybl2, Myo1f, Myo1g, Mzb1, Ncapd2, Ncapg, Ncapg2, Ndc80, Nefh, Neil3, Nfatc2, Nkg7, Nlrc3, Nlrc5, Noxa1, Npy, Nsl1, Nuf2, Nusap1, Oas1a, Oas3, Orm1, Padi2, Parpbp, Pbk, Pclaf, Pdcd1, Pglyrp2, Phex, Phf11a, Phf11b, Pif1, Pigr, Pik3cd, Pik3cg, Pik3r5, Pla1a, Pla2g7, Plk1 (PMID 29341224)
- Podnl1, Pole, Polq, Ppm1j, Prc1, Prf1, Prim1, Prkcq, Proz, Prr11, Psmb8, Pstpip1, Ptafr, Ptpn22, Ptpn7, Ptprc, Ptprcap, Pycard, Qprt, Rab37, Rac2, Racgap1, Rad51, Rad51ap1, Rad54l, Raet1d, Rasal1, Rasal3, Retnla, Rinl, Rph3a, Rrm2, Runx3, S1pr5, Saa4, Samd3, Sash3, Sectm1a, Sectm1b, Selplg, Sema4d, Septin1, Serpina3f, Serpina3h, Serpina3i, Sgo1, Sh2d1a, Sh2d2a, Shcbp1, Sidt1, Sit1, Ska1, Ska3, Skap1, Sla, Sla2, Slamf7, Slamf8, Slc11a1, Slc28a2, Slc2a3, Slc37a2, Slc5a1, Slc6a12, Slc6a20a, Slfn1, Smc2, Smpdl3b, Snai3, Soat2, Spag5, Spc24, Spdl1, Spink5, Spn, Stat4, Stfa2l1, Stil, Stk32c, Stra6l, Sytl3, Tacc3, Tarm1, Tbc1d10c, Tbx21, Tgm1, Tgtp1, Themis, Thy1, Ticrr, Tigit, Tlr13, Sting1, Tnfaip8l1, Tnfrsf26, Tnfrsf4, Tnfrsf9, Tnfsf11, Tnfsf14, Top2a, Tpx2, Trac, Traip, Trav10, Trav13-1, Trav3-3, Trav5-1, Trav5-4, Trav7-4, Trav7-5, Trav9-1, Trbc1, Trbc2, Trbd1, Trbj1-4, Trbv1, Trbv12-1, Trbv12-2, Trbv13-1, Trbv13-2, Trbv13-3, Trbv14, Trbv15, Trbv16, Trbv17, Trbv19, Trbv2, Trbv20, Trbv26, Trbv29, Trbv3, Trbv31, Trem2, Trip13, Ttk, Tubb3, Txk, Tyms, Ubash3a, Ube2c, Uhrf1, Unc5cl, Vav1, Was, Wdr95, Wfdc17, Wfdc21, Wfikkn2, Wnt6, Xcr1 (PMID 29341224)
- Xlr3b, Xlr4a, Xlr4b, Xlr4c, Zap70, Zbtb32, Zfp683, Zranb3 (PMID 29341224)
- A2m, Abca1, Abcc1, Adamts4, Adamts9, Adh6b, Adh7, Adrb2, Akap12, Alg12, Alox5ap, Amigo2, Ankrd2, Anxa1, Arfgap3, Arfip2, Arg2, Armcx3, Atg16l2, Atp10d, B3galt1, Bag3, Bcl3, Bet1l, Bhlha15, Bid, Birc2, Birc3, Blzf1, Bmper, Bst1, Calhm6, Capg, Casp4, Ccdc122, Ccdc134, Ccdc149, Ccl19, Ccl20, Ccl22, Ccl5, Ccl7, Ccl9, Cd14, Cd177, Cd300lf, Cd40, Cd52, Cd93, Cdc25a, Cebpd, Cep85, Ch25h, Chi3l1, Chil3, Chmp4c, Chst11, Cidec, Ckap4, Cks1b, Clec4d, Clec5a, Clp1, Cog3, Col4a1, Coro1a, Cp, Cpne8, Creb3l2, Creld2, Crybb3, Ctla2a, Cxcl11, Cxcl5, Cxcl9, Cxcr2, D12Ertd123e, D17H6S56E-5, Defb1, Dgat2, Dio1, Dmkn, Dusp5, Efna1, Egfr, Egr3, Eif1a, Eif2ak3, Elf3, Emb, Emilin2, Entpd7, Ets2, F13a1, Fam199x, Fancc, Farp1, Fas, Fgl1, Ficd, Fkbp5, Flot1, Fndc3b, Fosl2, Fpr2, Frk, Frzb, Gan, Gbp2, Gbp2b, Gbp3, Gbp6, Gbp7, Gfpt1, Gja1, Gmppb, Gnat1, Golga3, Golt1b, H2-Q5, H2-Q6, Hcar2, Hdc, Heatr6, Herc6, Hfe, Hip1r, Hspa13, Hspa2, Icam1, Ifi47, Ifit1, Ifitm6, Ifnar2, Ifngr2, Ikbke, Il1r1, Il1r2, Il2rg, Il33, Il36g, Inhbb, Irak3, Isg15, Isg20, Ivns1abp, Jam2, Kcnj8, Krt18, Lbp (PMID 23221170)
- Lcn2, Lgals3, Lrg1, Lrrc59, Ltb, Lysmd3, Lyve1, Manf, Map3k14, Map4k4, Marcksl1, Mcub, Med1, Mlkl, Mmp8, Mrpl30, Ms4a4c, Ms4a6d, Msh2, Mt2, Mthfd2, Mvp, Mxd1, Nans, Nav2, Ncf4, Nck1, Nek6, Neo1, Nfkb2, Nfkbia, Nfkbib, Nfkbie, Nfxl1, Nol8, Nop58, Nos1ap, Nr4a3, Nrg4, Nts, Nup98, Olfm4, Orm2, Osmr, P3h1, Pakap, Parp16, Pcyox1, Pfkfb3, Pik3ap1, Pknox2, Plac8, Plpp5, Plscr1, Prag1, Preb, Prg4, Psmb10, Ptp4a1, Ptpn1, Ptpn2, Reg3g, Relb, Rgs5, Rhbdf2, Ripk2, Rpap3, Rps6ka3, Rsad2, Rusc1, S100a11, S100a4, S100a6, S100a8, S100a9, S1pr3, Saa1, Saa2, Saa3, Samsn1, Scara5, Schip1, Sdf2l1, Sec23b, Sele, Sell, Selp, Serpina3g, Serpina3n, Serpina7, Sfi1, Sik1, Slc11a2, Slc13a5, Slc2a6, Slc30a5, Slc39a14, Slc41a2, Slc4a4, Slc6a8, Slc7a1, Slc7a5, Slco3a1, Slfn4, Sntb2, Snx10, Sod2, Sorl1, Spic, Srgn, Srprb, St6gal1, Stap2, Steap1, Steap4, Whr1, Suco, Synpo, Syt12, Syvn1, Tagln, Tapbpl, Tead1, Tes, Tgm2, Thbs1, Tifa, Timp1, Tlr2, Tm4sf20, Tmco6, Tmem263, Tmem39a, Tmem87b, Tnc, Tnfaip3, Tnfaip8, Tnip1, Tpm4, Trem1, Trem3, Trim39, Tspyl2, Tubb6, Txlna, Ubd, Upp1, Vasn, Vcam1, Vcan (PMID 23221170)
- Vim, Vnn1, Vnn3, Vps37c, Wfs1, Zbp1, Zc3h7a, Zfp9, Znrf1 (PMID 23221170)
- Acod1, Aff1, Ahcyl2, Aqp1, Arc, Areg, Arf2, Arid5a, Asph, Atf3, Atrx, Bbc3, Bcar3, Bcl10, Bcl2l11, Bhlhe40, Birc6, Brd2, Btg2, Btg3, Bzw2, C3ar1, Ccl2, Ccl3, Ccl4, Ccnl1, Ccr1, Ccrl2, Cd44, Cd83, Cd86, Cdk12, Cdk18, Cdkn1a, Cebpb, Cflar, Chac1, Chka, Clec4e, Clk4, Cpeb4, Crem, Csf1, Cttnbp2nl, Cxcl10, Cxcl2, Cxcr4, D15Ertd30e, Ddit3, Ddit4, Ddx6, Dnajb1, Dnajb9, Dusp1, Dusp16, Dusp2, Dusp8, Edn1, Egr1, Egr2, Ehd2, Emp1, Epha2, F3, Fabp4, Fbxo15, Fem1b, Fos, Fosb, Fosl1, Fzd5, Gadd45b, Gch1, Gdf15, Gem, Gla, Gpr137b, H1f2, H2ac25, H2bc18, H2bc22, H2bc4, H3c1, H3c14, H3c4, Hbegf, Hilpda, Hmga2, Hmgcs1, Hmox1, Hsd17b7, Hspa8, Id2, Ier2, Ier3, Ier5, Ifrd1, Igf2bp2, Il11, Il1rn, Itga5, Jmjd1c, Jun, Junb, Jund, Klf2, Klf3, Klf6, Klf7, Klf9, Lce1i, Lif, Lilrb4a, Litaf, Lpin1, Maff, Mafk, Malat1, Map1lc3b, Mdm2, Metrnl, Mst1r, Mt1, Mup1, Mvd, Myo10, Nab2, Nabp1, Ndel1, Ndrg1, Nedd4l, Nfil3, Nfkbiz, Niban2, Nktr, Nr4a1, Nr4a2, Ntmt1, Nupr1, Odc1, Olr1, Osbpl9, Osgin1, Osgin2, Pafah1b1, Pard6b, Pdgfb, Pdlim7, Per1, Phlda1 (PMID 19073995)
- Pim1, Pim3, Pip5k1b, Plau, Plaur, Plek, Plk2, Plk3, Pmaip1, Pmp22, Pnrc1, Ppp1r10, Ppp1r15a, Procr, Psen1, Psg28, Pvr, Rab20, Ramp2, Rbm39, Rcan1, Rdh11, Rel, Rgs1, Rgs16, Rgs2, Rhob, Rhoc, Runx1, Rusc2, Rybp, Sat1, Sdc4, Serpine1, Sertad1, Sertad2, Sesn2, Siah2, Skil, Slc15a3, Slc20a1, Slc25a25, Slc30a1, Slc40a1, Slc5a3, Slc7a11, Slfn2, Sqstm1, Srxn1, Tcf25, Tent5c, Tgif1, Tiparp, Tmlhe, Tnfrsf12a, Tnfsf9, Traf1, Trib1, Trib3, Trim16, Tsc22d3, Ttll3, Ubc, Wsb1, Wwc1, Zbtb21, Zc3h11a, Zc3h12a, Zfand2a, Zfand5, Zfp36, Zfp703, Zfp948 (PMID 19073995)
- Aatk, Adamts1, Adamtsl5, Adra1a, Ahnak2, Aig1, Amdhd2, Anpep, Aph1c, Arhgap24, Arl5c, Atp6v0a1, Atp6v0d2, Atp6v1c1, Atp6v1d, Basp1, Bcl2l1, Bhlhe41, Bri3, Cd200r1, Cd200r4, Cd274, Cd84, Chst10, Col4a2, Ctnnb1, Ctsd, Cyfip2, Cyp51, Dio2, Dnmt3aos, Dpp7, Dtnbp1, F10, F7, Fabp5, Fam20c, Tent5c, Fnip2, Galnt6, Gas6, Gdpd1, Gng4, Gpr162, Gpr176, Gprc5a, Hal, Hk3, Hpse, Hvcn1, Hyal1, Il7r, Lat2, Layn, Lhfpl2, Lilrb4a, Lilrb4b, Lims2, Lrp12, Mcoln2, Mocos, Myh14, Myo1d, Naa80, Nceh1, Nckap5l, Ndrg4, Nhsl3, Osbp2, P2ry2, Pcyt1a, Pla2g2e, Plpp3, Plxna1, Por, Prss46, Ptgir, Ptpn14, Ptrh1, Ralgds, Renbp, Rhov, Rilpl2, Rps6ka2, Rragd, Sc5d, Scly, Serpinb1c, Serpinb9b, Sgk1, Slc24a5, Slc31a2, Slc39a2, Spire2, St14, Stac2, Syngr1, Tbc1d2, Tbc1d9, Tecpr1, Tm4sf19, Tmem120a, Tmem154, Tmem158, Tnfsf12, Tnfsf13, Tnfsfm13, Tspan10, Ttyh2, Vat1, Vwf, Wsb2, Yipf7, Zfp503 (PMID 29203145)
- A2ml1, Abcc8, Adrm1b, Ahsg, Akr1c12, Alb, Alox15, Apoa1, Apob, Apol7c, Apol9a, Apol9b, Bcl2a1b, Bdkrb1, Blnk, C3, Ccl11, Ccr7, Ccr8, Cd19, Cd72, Cd79a, Cfb, Clca3b, Csrnp1, Cxcl13, Cxcr5, Dmbt1, Fcer2a, Fgb, Gatm, Gc, Grem1, H2-DMb2, H2-Eb1, H2-Eb2, Ighm, Ighv1-31, Ighv1-50, Ighv1-66, Ighv1-7, Ighv2-5, Ighv2-6-8, Ighv2-9, Ighv5-4, Ighv7-3, Igkv11-125, Igkv1-135, Igkv2-137, Igkv4-50, Igkv4-70, Igkv5-48, Igkv6-13, Igkv6-23, Igkv6-32, Igkv9-124, Iglc2, Iglc3, Iglv2, Iglv3, Igtp, Il21r, Il9r, Kng1, Ly6d, Mup20, Nutf2, Pax5, Pdcd1lg2, Pla2g2d, Pou2af1, Prg2, Pzp2, Rnf213, Scimp, Serpina1a, Serpina1b, Serpina1c, Serpina3k, Serpina9, Sfrp1, Shisa3, Siglec1, Slamf6, Tspan33 (PMID 38811393)
- Birc5, Ccl6, Cdc20, Csf2, Ctsk, Dbp, Gpnmb, H2ac12, H2ac15, H2ac7, Ifit3, Il4i1, Mmp12, Mmp2, Noxo1, Oas1g, Oas2, Slc26a4, Slpi, Spp1 (PMID 26345256)
- Aoc1, Atp7a, Atp7b, Enox1, Heph, Loxl1, Loxl2, Nfe2l2, Prnp, Sod3, Sparc (PMID 38403151)
- Aim2, Bax, Casp1, Casp3, Casp7, Casp8, Fadd, Gsdmd, Ripk1, Ripk3 (PMID 39362619)
- H2bc8, Kif3a, Kif6, Kif9, Pabir1, Pip5k1a, Rgcc, Rnf225, Zbed6 (PMID 33720480)
- Il1b, Il6, Nos2, Ptgs2, Tnf (PMID 19022359)
- Cdkn2d, Dap, Faim, Ikbkg (PMID 39742911)
- Il4, Il5, Socs3, Stat3 (PMID 20490462)
- Acta2, Adgre1, Socs1 (PMID 31284023)
- Atg5, Becn1, Mertk (PMID 33232774)
- Col1a1, Fn1, Tgfb1 (PMID 23640035)
- Foxp3, Irf4, Spib (PMID 36403901)
- Il17a, Il17f, Il23a (PMID 20421647)
- Akr1c6, Gclm (PMID 30698894)
- Cxcl1, Il10 (PMID 21414392)
- Xist, Zeb1 (PMID 35271943)
- Ace (PMID 33007385)
- Col3a1 (PMID 32017981)
- Fyn (PMID 30658076)
- Igf2bp3 (PMID 37979906)
- Mmp9 (PMID 29216763)
- Nlrp3 (PMID 36309172)
- Rela (PMID 25949234)
- Tgfbr1 (PMID 33482250)

Silicon Dioxide results in decreased expression of mRNA:
- Abca1, Abcd2, Abhd6, Adrb2, Agfg2, Akna, Akr1b10, Aktip, Alkbh4, Ampd3, Angptl4, Ankrd10, Ankrd49, Ap2a2, Aqr, Arhgap39, Arhgap5, Arhgef10, Arhgef3, Arpp19, Asb13, Asph, Aspm, Atm, Atp11a, Atp5f1c, Atp5mc2, B2m, B3galnt2, B4galt6, Bcl6, Bpnt2, Brd8, C1d, C1ra, C87436, Calcrl, Calhm2, Capn7, Casp2, Casp8ap2, Cbx4, Cbx6, Cbx8, Ccdc117, Ccdc39, Ccne2, Ccnj, Ccnq, Ccnt2, Ccpg1, Cd200r1, Cd37, Cdc37l1, Cep68, Cfh, Cfl2, Chpt1, Chst1, Chst12, Cibar1, Cklf, Clcc1, Cmpk2, Cnnm3, Cnr2, Col4a5, Coro1a, Cox7c, Cp, Crot, Csf2rb, Csprs, Ctr9, Ctu1, Cul2, Cul3, Cx3cr1, Cxxc5, Cysltr1, Cytip, D16Ertd472e, D9Ertd306e, Daglb, Dapp1, Dcun1d1, Derl2, Dffb, Dhx30, Dmtf1, Dna2, Dnajc10, Dnajc3, Dtl, Dynlt2a1, Dyrk3, Efr3a, Eid1, Eif5, Enc1, Eri2, Etaa1, Etfrf1, Evi5, Exoc8, Fam13c, Fam149b, Fam76b, Fbxo21, Fbxo9, Fgfr1op2, Fnbp4, Frmd4b, Fubp1, Fus, Fyco1, Gas2, Gas5, Gfi1, Gmcl1, Gpr155, Gpr180, Gpr65, Gpr84, Gsap, Hacd4, Haspin, Helz, Hhex, Hipk3, Hnrnpa2b1, Hnrnpu, Hoxa1, Hpgd, Hps3, Hycc2, Hyou1, Ifit2, Ift70b, Igf1, Igsf6, Ikbip, Il13ra1, Il16, Il4i1, Ints6l, Ipo8, Irf2, Itfg1, Jade1 (PMID 19073995)
- Kdm5d, Kif18a, Klf4, Klhl42, Lipt2, Lrr1, Lrrc14, Lrrk1, Luc7l2, Lyrm2, Man2b1, Mapk8, Mavs, Mbp, Mdp1, Mef2c, Mettl21a, Mfsd6, Mgat2, Mocs2, Mrpl15, Mrpl50, Mtmr4, Mtmr9, Naip5, Nanp, Nap1l1, Nat2, Ndufab1, Nfam1, Nfkbie, Nisch, Nono, Nr3c1, Nrp1, Nudt7, Ogfrl1, Ogt, Olr1, Ormdl1, Oxr1, P2ry12, Pabpc1, Pacc1, Pank1, Paqr7, Parp14, Patz1, Pax6, Pcgf6, Pcm1, Pcyox1, Pde4b, Pde7a, Pdik1l, Peg12, Pias1, Pigh, Pik3cg, Pik3r1, Pisd-ps3, Pja1, Pla2g15, Plxnc1, Pnrc2, Poli, Polr3g, Polr3k, Polrmt, Pon2, Ppargc1b, Ppcs, Ppp3r1, Prkag2, Prkar1b, Pros1, Prpf39, Prr12, Prss35, Psmc6, Psmf1, Ptch1, Ptgr3, Ptgs1, Ptpro, Pura, Pus3, Qser1, Rab11fip5, Rab14, Rab3il1, Rad1, Rad52, Rad54l, Rassf2, Rassf3, Rbbp6, Rbl2, Rbm39, Rbmx, Rcan3, Rdh14, Reep3, Rere, Rfx5, Rif1, Rin2, Rit1, Rmdn1, Rnasel, Rpl22, Rpl30, Rpl41, Rreb1, Rsrc1, Rwdd3, S1pr1, Scd2, Sdhaf1, Sec63, Sema4a, Sesn1, Setd1a, Setdb1, Sfi1, Sfpq, Sgpp1, Sh3bp5, Shprh, Siae, Sla, Slc16a7, Slc25a37, Slc25a51, Smc6, Snapc3, Snapin, Snx5, Socs3, Sorbs1, Spast, Spata13, Srsf1, St6gal1, St8sia4, Stambp, Stard5, Stx17, Supt20, Syk (PMID 19073995)
- Taf1d, Taf4, Tardbp, Tcf4, Tcta, Tfap4, Thap11, Tia1, Tifa, Timm9, Tlcd1, Tlr4, Tm9sf2, Tmem123, Tmem186, Tmem218, Tmt1a, Tnfaip8, Tnrc6a, Trappc5, Trex1, Tsr2, Ttc13, Txnip, Tyms, Ubr3, Uchl3, Ulk2, Usp12, Vamp4, Vps54, Wdr77, Wee1, Zbtb1, Zbtb12, Zbtb14, Zbtb18, Zbtb45, Zc3h14, Zdhhc2, Zfhx4, Zfp148, Zfp207, Zfp362, Zfp386, Zfp422-ps, Zfp472, Zfp53, Zfp61, Zfp654, Zfp810, Zfp871, Zfp930, Zfp958, Zfyve21, Zik1, Zmat3, Znfx1, Znrf2, Zyg11b (PMID 19073995)
- Aard, Abhd8, Acly, Acsl1, Acy3, Adamdec1, Adamts5, Adgre4, Adh4, Adipor2, Ahnak, Akr1c14, Als2, Amdhd1, Angptl6, Arhgap24, Arl6ip1, Aspa, Bbox1, C1qa, C1qb, C1qc, Ccdc141, Ccdc28b, Ccr3, Cd163, Cd209f, Cda, Cfp, Cisd1, Cldn1, Clec2d, Clec4f, Clec4g, Cnmd, Colec10, Colec11, Comt, Coq8a, Cryl1, Csf1r, Cyp2c23, Ddc, Dock8, Ehd3, Exph5, Fahd1, Mims1, Fastkd1, Fcna, Fendrr, Fgd4, Fign, Fkbp4, Fmo2, Fmo4, Fn3k, Folr2, Foxa1, Foxa2, Foxn3, Foxp2, Foxq1, Fzd8, G6pc1, Gas1, Gatm, Gclc, Gcnt7, Gfra2, Gna12, Gngt1, Gpd1l, Hagh, Hal, Haus4, Hdac11, Hdhd3, Hipk2, Hjv, Hsd3b2, Hsd3b5, Ifi203, Igfals, Igfbp3, Inpp5e, Irs1, Itga8, Itih5, Kdr, Keg1, Klb, Klf12, Klf15, Kyat1, Lgr5, Lifr, Lin7a, Lrat, Lrit1, Lrrc3, Ly86, Lzts3, Mamdc2, Maml1, Mblac2, Meiob, Slc67a2, Mmd, Mmd2, Mmp15, Mob3b, Mpp4, Mrc1, Mtap, Mtarc1, Mxra8, Nectin3, Ngef, Nherf2, Nid2, Nox4, Nqo2, Nrep, Nsd3, Olfml1, Onecut1, Pbld1, Pcolce2, Pgap1, Pgap2, Pola1, Polg2, Ppargc1a, Ppm1b, Prkca, Prkd3, Prlr, Pth1r, Ptprb, Rnf152, Sc5d, Septin4, Serpina9, Setd4, Shmt1, Slc25a30, Slc2a9, Slc40a1, Slc66a2 (PMID 23221170)
- Slc9a9, Smagp, Sntb1, Sntg2, Sox5, Spsb4, Stard4, Stard8, Sucnr1, Tlcd2, Tm6sf1, Tmem150a, Tmem245, Tmie, Tpmt, Tsc22d1, Tsc22d3, Ttc28, Vipr1, Vsig4, Zdhhc14, Zfp467, Zfp503 (PMID 23221170)
- Acaa1b, Acvr1c, Adipoq, Akr1c18, Alox15, Apold1, Aqp7, Asgr1, Bcan, Bex2, Bpifa1, Cadm2, Ca3, Ccn1, Cd209d, Cdh26, Ces1f, Ces1g, Cfd, Chst4, Cidec, Cpne5, Cst8, Cyp26b1, Cyp2a5, Cyp2e1, Dbp, Egr1, Flrt1, Fosb, Fstl4, Gpr17, Gsg1l, Gsta2, Hba-a2, Hes2, Hlf, Insyn2a, Kcnf1, Klhl41, Krt15, Krtap17-1, Lsamp, Mb, Nr1d1, Nr4a1, Omd, Otx1, Pck1, Pgr, Phf24, Plin1, Plin4, Ppp1r1b, Rab40b, Sbk3, Sult1d1, Tcap, Tmem117, Wfdc8 (PMID 29341224)
- Abcc3, Ahrr, Bmf, C5ar2, Cav1, Cd207, Col14a1, Gsdme, Epha2, Ermap, Fgd2, Hap1, Id1, Itgb5, Lpar6, Mxd4, Neurl3, Nr4a2, Nt5e, Olfml3, Pald1, Pdcd4, Ranbp3l, Rin1, Rps6ka5, Scel, Sik1, Slco2b1, Tcp11l2, Tgfbi, Tmem37, Xirp1, Zbtb32, Zmynd15 (PMID 29203145)
- Agap2, Celsr2, Cys1, Mettl21e, Myh7, Ppp2r5a, Rab3c, Rnf225, Rorc, Zbtb16 (PMID 38811393)
- Aoc3, mt-Co1, mt-Co2, F5, Gpc1, Mt3, Pam, Snca (PMID 38403151)
- Cx3cl1, Deptor, Men1, Plagl2, Rest, Trim32 (PMID 39742911)
- Il4i1b, Swsap1, Tefm, Themis2, Tor4a, Zbtb11os1 (PMID 33720480)
- Alkbh5, Fto, Mettl14 (PMID 37979906)
- Bcl2, Gpx1, Sod1 (PMID 39362619)
- Edn1, Pecam1, Sod3 (PMID 30453980)
- Cat, Nfe2l2 (PMID 32017981)
- Ace2 (PMID 33007385)
- Cdh1 (PMID 35271943)
- Lamp1 (PMID 33232774)
- Mir125a (PMID 30658076)
- Mir200c (PMID 29113749)
- MIR23C (PMID 29216763)
- Mir490 (PMID 33482250)
- Nr1i3 (PMID 25949234)
- Pink1 (PMID 36309172)
- Tjp1 (PMID 39800143)

Silicon Dioxide results in increased expression of protein:
- Aim2, Casp1, Casp3, Casp8, Fadd, Gsdmd, H2ax, Hmox1, Mefv, Mlkl, Nos2, Pycard, Ripk1, Ripk3, Zbp1 (PMID 39362619)
- Atf6, Ddit3, Hspa5, Myd88, Nfatc2, Nfkb1, Nox1, Nox3, Noxo1, Tlr4, Wnt5a (PMID 37075931)
- Fn1, Lcn2, Mmp2, Slpi, Spp1, Tnc (PMID 26345256)
- Hc, Ccl2, Cxcl10, Icam1, Timp1 (PMID 27428020)
- Ace, Agt, Agtr1a, Col3a1 (PMID 33007385)
- Alb, Col1a2, Ccn2, Snai2 (PMID 33428986)
- Atg5, Becn1, Mertk, Sqstm1 (PMID 33232774)
- Cxcl1, Cxcl2, Il17a, Il23a (PMID 20421647)
- Acta2, Vim, Zeb1 (PMID 29113749)
- Adgre1, Gas6, Socs1 (PMID 31284023)
- Cd63, Hspa1b, Tsg101 (PMID 36075289)
- Ikbkb, Rela, Serpine1 (PMID 32017981)
- Ager, Cdh2 (PMID 39800143)
- Akr1c6, Nfe2l2 (PMID 30698894)
- Ctnnb1, Mmp9 (PMID 29216763)
- Hmgb1, Zc3h12a (PMID 27616297)
- Il10, Mrc1 (PMID 34843873)
- Il1b, Tnf (PMID 19022359)
- Il6, Marco (PMID 19151164)
- Bax (PMID 31082419)
- Ccr2 (PMID 29341224)
- Col1a1 (PMID 33482250)
- Lgals3 (PMID 36223831)
- Nlrp3 (PMID 36309172)
- Ptgr1 (PMID 34170461)
- Sparc (PMID 38403151)
- Tgfb1 (PMID 14975940)
- Zeb2 (PMID 34481903)

Silicon Dioxide results in decreased expression of protein:
- Bcl2, Casp7, Gpx1, Sod1 (PMID 39362619)
- Bmi1, Krt14, Krt5, Scgb1a1 (PMID 35288261)
- Cdh5, Hectd1, Pecam1 (PMID 34979141)
- Ace2, Mas1 (PMID 33007385)
- Gpx4, Slc7a11 (PMID 37075931)
- Nfe2l2, Nfkbib (PMID 32017981)
- Bcl2l1 (PMID 27616297)
- Cdh1 (PMID 29113749)
- Lamp1 (PMID 33232774)
- Mmp9 (PMID 30698894)
- Pink1 (PMID 36309172)
- Sirt1 (PMID 31082419)
- Sod3 (PMID 30453980)
- Trim32 (PMID 39742911)

Silicon Dioxide results in increased secretion of protein:
- Ccl5, Csf3, Tnf, Vegfa (PMID 19073995)
- Il4, Il5, Il6 (PMID 20490462)
- Ccl2, Cxcl1 (PMID 22273745)
- Csf2, Il1a (PMID 29484482)
- Il10, Tgfb1 (PMID 38380914)
- Hmgb1 (PMID 27616297)
- Ifng (PMID 23640035)
- Il1b (PMID 18403674)

Silicon Dioxide analog results in increased expression of mRNA:
- Ccl2, Col1a1, Col3a1, Fn1, Ifng, Il1b, Il6, Tgfb1, Tnf (PMID 25388157)
- Bax, Casp3, Casp9 (PMID 26263183)

Silicon Dioxide results in increased phosphorylation of protein:
- Mapk1, Mapk3, Src (PMID 19778233)
- Mapk8, Mapk9, Trp53 (PMID 27616297)
- Gsk3b (PMID 36223831)
- H2ax (PMID 23619996)
- Rela (PMID 30698894)
- Ripk3 (PMID 34843873)
- Stat3 (PMID 30658076)

Silicon Dioxide analog results in increased expression of protein:
- Bax, Casp3, Casp9 (PMID 26263183)
- App (PMID 24831964)
- Il1b (PMID 25388157)

Silicon Dioxide results in increased activity of protein:
- Ahr, Nfe2l2 (PMID 30203046)
- Casp3 (PMID 19022359)
- Mpo (PMID 20421647)

Silicon Dioxide analog results in decreased expression of mRNA:
- Bcl2, Huwe1, Mir98 (PMID 26263183)

Silicon Dioxide results in increased cleavage of protein:
- Casp1 (PMID 18403674)
- Casp3 (PMID 27616297)
- Casp9 (PMID 39742911)

Silicon Dioxide results in decreased activity of protein:
- Nr1i3, Ppara (PMID 30203046)
- Cat (PMID 39362619)

Silicon Dioxide results in decreased secretion of protein:
- Ifng, Il10 (PMID 22273745)
- Tgfb1 (PMID 38380914)

Silicon Dioxide analog results in decreased expression of protein:
- Bcl2 (PMID 26263183)
- Mme (PMID 24831964)

Silicon Dioxide results in increased expression of protein modified form:
- Casp3 (PMID 31082419)
- Map1lc3b (PMID 33232774)

Silicon Dioxide affects the expression of protein:
- Cdh5, Col1a1 (PMID 34979141)

Silicon Dioxide analog results in increased secretion of protein:
- Il18, Il1b (PMID 27311643)

Silicon Dioxide results in decreased expression of protein alternative form:
- Agt (PMID 33007385)

Silicon Dioxide results in decreased phosphorylation of protein:
- Ctnnb1 (PMID 36223831)

Silicon Dioxide affects the expression of mRNA:
- Egr2 (PMID 19073995)

Silicon Dioxide analog results in decreased phosphorylation of protein:
- Gsk3b (PMID 24831964)

Silicon Dioxide analog results in increased expression of protein alternative form:
- Map1lc3b (PMID 28161448)

Silicon Dioxide analog results in increased phosphorylation of protein:
- Mapt (PMID 24831964)

Silicon Dioxide results in increased expression of:
- Mir6236 (PMID 39742911)

Silicon Dioxide results in decreased expression of protein modified form:
- Mtor (PMID 33232774)

Silicon Dioxide results in decreased acetylation of protein:
- Tuba1b (PMID 35288261)

Interactions in context:
- 7-Ala-angiotensin (1-7) promotes the reaction [Silicon Dioxide results in increased expression of ACE protein] (PMID 33007385)
- ACE2 protein affects the reaction [Silicon Dioxide results in increased expression of ACE mRNA] (PMID 33007385)
- ACE protein affects the reaction [Silicon Dioxide results in decreased abundance of angiotensin I (1-7)] (PMID 33007385)
- ACE protein affects the reaction [Silicon Dioxide results in decreased expression of ACE2 mRNA] (PMID 33007385)
- ACE protein affects the reaction [Silicon Dioxide results in decreased expression of ACE2 protein] (PMID 33007385)
- ACE protein affects the reaction [Silicon Dioxide results in decreased expression of AGT protein alternative form] (PMID 33007385)
- ACE protein affects the reaction [Silicon Dioxide results in decreased expression of CDH1 protein] (PMID 33007385)
- ACE protein affects the reaction [Silicon Dioxide results in decreased expression of MAS1 protein] (PMID 33007385)
- ACE protein affects the reaction [Silicon Dioxide results in increased expression of ACE mRNA] (PMID 33007385, 33007385)
- ACE protein affects the reaction [Silicon Dioxide results in increased expression of ACE protein] (PMID 33007385)
- ACE protein affects the reaction [Silicon Dioxide results in increased expression of ACTA2 protein] (PMID 33007385)
- ACE protein affects the reaction [Silicon Dioxide results in increased expression of AGT protein] (PMID 33007385)
- ACE protein affects the reaction [Silicon Dioxide results in increased expression of AGTR1 protein] (PMID 33007385)
- ACE protein affects the reaction [Silicon Dioxide results in increased expression of COL3A1 protein] (PMID 33007385)
- ACE protein affects the reaction [Silicon Dioxide results in increased expression of VIM protein] (PMID 33007385)
- Captopril inhibits the reaction [Silicon Dioxide results in increased expression of ACE mRNA] (PMID 33007385)
- Captopril inhibits the reaction [Silicon Dioxide results in increased expression of ACE protein] (PMID 33007385)
- goralatide affects the reaction [ACE2 protein affects the reaction [Silicon Dioxide results in increased expression of ACE mRNA]] (PMID 33007385)
- goralatide affects the reaction [ACE protein affects the reaction [Silicon Dioxide results in decreased expression of ACE2 mRNA]] (PMID 33007385)
- goralatide affects the reaction [ACE protein affects the reaction [Silicon Dioxide results in decreased expression of CDH1 protein]] (PMID 33007385)
- goralatide affects the reaction [ACE protein affects the reaction [Silicon Dioxide results in increased expression of ACE mRNA]] (PMID 33007385, 33007385)
- goralatide affects the reaction [ACE protein affects the reaction [Silicon Dioxide results in increased expression of ACE protein]] (PMID 33007385)
- goralatide affects the reaction [ACE protein affects the reaction [Silicon Dioxide results in increased expression of ACTA2 protein]] (PMID 33007385)
- goralatide affects the reaction [ACE protein affects the reaction [Silicon Dioxide results in increased expression of COL3A1 protein]] (PMID 33007385)
- goralatide affects the reaction [ACE protein affects the reaction [Silicon Dioxide results in increased expression of VIM protein]] (PMID 33007385)
- goralatide inhibits the reaction [Silicon Dioxide results in increased expression of ACE mRNA] (PMID 33007385)
- Losartan inhibits the reaction [Silicon Dioxide results in increased expression of ACE mRNA] (PMID 33007385)
- Losartan inhibits the reaction [Silicon Dioxide results in increased expression of ACE protein] (PMID 33007385)
